# ITGA1
Organism: Homo sapiens

Complexes listed under this subunit:
ITGA1 x2 [PDB; PDB:4a0q, PDB:1pt6, PDB:5hgj, PDB:1qc5]